An enzyme

Reaction:
- caffeoyl-CoA + isocitrate = CoA + 2-O-caffeoylisocitrate

Reactions in KEGG:
- Caffeoyl-CoA + Isocitrate <=> CoA + 2-Caffeoylisocitrate (R01946)

Substrates:
- caffeoyl-CoA; isocitrate

Products:
- CoA; 2-O-caffeoylisocitrate

The enzyme described above: isocitrate O-dihydroxycinnamoyltransferase
EC 2.3.1.126
Class: Transferases > Acyltransferases > Transferring groups other than aminoacyl groups
Systematic name: caffeoyl-CoA:isocitrate 2-O-(3,4-dihydroxycinnamoyl)transferase

Comment:
- Feruloyl-CoA and 4-coumaroyl-CoA can also act as donors.

History:
- EC 2.3.1.126 created 1990

References:
- Strack D et al. Hydroxycinnamic acid-esters of isocitric acid - accumulation and enzymatic-synthesis in Amaranthus cruentus. Phytochemistry 26:2919-2922 (1987)
